Organism: Homo sapiens
Source: UniProt family, family

Members (4):
- CPEB1, CPEB2, CPEB3, CPEB4

Category: RRM CPEB